Reaction: NADP+ + Acyl-CoA <-> H+ + NADPH + 2,3-Dehydroacyl-CoA (SABIO-RK)
Pathways: Fatty acid elongation
KEGG Reaction: R00385